PPM1A
Type: protein
Organism: Homo sapiens
Identifier: P35813
Protein name: Protein phosphatase 1A

Targets:
PPM1A up-regulates the activity of PI3K (complex) by dephosphorylation at Ser608. PMID 15016818
PPM1A up-regulates the activity of PIK3R1 by dephosphorylation at Ser608. PMID 15016818
PPM1A up-regulates the activity of YAP1 by dephosphorylation at Ser127. PMID 33630828
PPM1A down-regulates AXIN1 by dephosphorylation; target in GSK3B/Axin/APC. PMID 10644691
PPM1A destabilizes AXIN1 by dephosphorylation. PMID 10644691
PPM1A down-regulates the activity of CDK2 by dephosphorylation. PMID 10934208
PPM1A down-regulates the activity of CDK9 by dephosphorylation at Thr186. PMID 18829461
PPM1A down-regulates GSK3B/Axin/APC (complex) by dephosphorylation. PMID 10644691
PPM1A down-regulates the activity of IKBKB by dephosphorylation at Ser177, Ser181. PMID 18930133
PPM1A down-regulates IKBKB by dephosphorylation at Ser181, Ser177. PMID 18930133
PPM1A down-regulates the activity of IKBKE by dephosphorylation at Ser172. PMID 27419230
PPM1A down-regulates the activity of IRF3 by dephosphorylation. PMID 27419230
PPM1A down-regulates the activity of MAPK14 by dephosphorylation. PMID 9707433
PPM1A down-regulates the activity of PAK1 by dephosphorylation at Ser199, Ser57, Thr423. PMID 18586681
PPM1A down-regulates the activity of RELA by dephosphorylation at Ser276, Ser536. PMID 23812431
PPM1A down-regulates SMAD1 by dephosphorylation. PMID 16931515
PPM1A down-regulates the activity of SMAD2 by dephosphorylation. PMID 25026293, PMID 16751101
PPM1A down-regulates SMAD2 by dephosphorylation. PMID 16751101
PPM1A down-regulates SMAD3 by dephosphorylation. PMID 16751101
PPM1A down-regulates the activity of SMAD3 by dephosphorylation. PMID 16751101
PPM1A down-regulates the activity of STING1 by dephosphorylation at Ser358. PMID 25815785
PPM1A down-regulates the activity of TBK1 by dephosphorylation at Ser172. PMID 27419230